MNXR119848: reaction in the MetaNetX namespace

Reaction: (11Z,14Z,17Z)-eicosatrienoyl-CoA + a glycerolipid = an (11Z,14Z,17Z)-icosatrienoyl-containing glycerolipid + CoA
Not balanced or not checked.
EC numbers: 2.3.1

The same reaction in each source database:
- MetaCyc RXN-16100: (11Z,14Z,17Z)-icosatrienoyl-CoA + a glycerolipid => a [glycerolipid]-(11Z,14Z,17Z)-icosatrienoate + coenzyme A
